ERMAP
Organism: Homo sapiens
Identifier: Q96PL5
Protein name: Erythroid membrane-associated protein

Regulation collected from pathway and interaction resources:
- AR (Androgen receptor) regulates transcription of ERMAP [HTRIdb; PMID 20610535]
- IRX1 (Iroquois-class homeodomain protein IRX-1) induces transcription of ERMAP [SIGNOR; PMID 20440264]
- MYC (Myc proto-oncogene protein) regulates transcription of ERMAP [HTRIdb; PMID 18414489]

Intercellular roles and location: cell surface, cell surface ligand, extracellular, intracellular, plasma membrane, plasma membrane transmembrane, receptor, transmembrane, transmembrane predicted